Emodin
Danio rerio, Comparative Toxicogenomics Database, MeSH D004642

Effects on cell and tissue processes:
- Emodin results in increased apoptotic process, in Embryo, Nonmammalian (PMID 22560901)
